Reactions and enzymes of one metabolic pathway
- beta-D-glucopyranosyl abscisate beta-glucosidase (EC 3.2.1.175) [Arabidopsis thaliana BGLU18]: D-glucopyranosyl abscisate + H2O = D-glucose + abscisate
   note: natural substrates
   ids: MetaCyc RXN-11469; BRENDA BR49495,BS410760
- abscisate beta-glucosyltransferase (EC 2.4.1.263): UDP-alpha-D-glucose + abscisate = UDP + beta-D-glucopyranosyl abscisate
   note: natural substrates
   ids: KEGG R07575; MetaCyc RXN-8155; BRENDA BR49616,BS417744
Gene names in square brackets are Swiss-Prot proteins with that EC number.

Pathway: abscisic acid degradation by glucosylation (MetaCyc pathway; reactions matched in BKMS-react)